stk11 (ZFIN:ZDB-GENE-050417-383)
GO-CAM causal activity model. Organism: Danio rerio.

Annotated activities:
- stk11 acts causally upstream of or within energy homeostasis [mutant phenotype: PMID 21368212]
- stk11 acts causally upstream of or within regulation of autophagy [mutant phenotype: PMID 28779098]
- stk11 acts causally upstream of or within intestinal epithelial cell differentiation [mutant phenotype: PMID 20925120]
- stk11 acts causally upstream of or within digestive tract development [mutant phenotype: PMID 20925120]
- stk11 acts causally upstream of or within glucose homeostasis [mutant phenotype: PMID 27264935]